# The NhaB Na+:H+ Antiporter (NhaB) Family (TC 2.A.34)

Transporter Classification Database family. Class 2: Electrochemical Potential-driven Transporters; subclass 2.A: Porters (uniporters, symporters, antiporters). Superfamily: IT Superfamily.

NhaB homologues are of 513 to 528 amino acyl residues in length and possess about 12 transmembrane α-helical spanners (TMSs). They exhibit a region with limited sequence similarity to a 46 Kd membrane protein of unknown function from Mycobacterium leprae (spP46838) which is homologous to a member of arsenate resistance pumps of bacteria, archaea and eukaryotes (TC #3.A.4). Members of the Cation/Proton Antiporter (CPA) superfamily, the Ion Transport (IT) superfamily, and the Na+-translocating Mrp transporter superfamily can catalyze Na+/H+ antiiport (Patiño-Ruiz et al. 2022). Transport mechanisms for Na+/H+ exchangers that explain their highly pH-regulated activity profiles have been considered (Patiño-Ruiz et al. 2022).

The E. coli NhaB is 58% identical to the orthologous Vibrio alginolyticus Na+/H+ antiporter (Pinner et al., 1992). Although the latter protein is predicted to exhibit 10 TMSs, construction of NhaB-phoA fusions led to evidence for a 9 TMS model with the N-terminus in the cytoplasm and the C-terminus in the periplasm (Enomoto et al., 1998). A centrally located aspartyl residue in the 3rd TMS of the Vibrio alginolyticus homologue, conserved in all members of the family, has been shown to be essential for activity (Nakamura et al., 2001). The Klebsiella pneumoniae ortholog has also been studied in some detail, revealing stoichiomentric ratios in the wild type and mutant proteins (Patiño-Ruiz et al. 2017; Patiño-Ruiz et al. 2019).

The generalized transport reaction catalyzed by NhaB of E. coli is:

2 Na+ (in) + 3 H+ (out) ⇌ 2 Na+ (out) + 3 H+ (in)